Organism: Xanthomonas oryzae pv. oryzae (strain MAFF 311018)

Sub-pathway: alpha-ribazole from 5,6-dimethylbenzimidazole
Step 1 of 2: Nicotinate-nucleotide--dimethylbenzimidazole phosphoribosyltransferase, gene cobT (XOO1241), UniProt Q2P631, EC 2.4.2.21
  5,6-dimethylbenzimidazole + nicotinate beta-D-ribonucleotide = alpha-ribazole 5'-phosphate + nicotinate + H(+) [RHEA:11196]
  Function: Catalyzes the synthesis of alpha-ribazole-5'-phosphate from nicotinate mononucleotide (NAMN) and 5,6-dimethylbenzimidazole (DMB).
  Evidence for the pathway: by sequence model

Pathway: alpha-ribazole biosynthesis (nucleoside biosynthesis) in Xanthomonas oryzae pv. oryzae (strain MAFF 311018).
